Text mining of the figure suggests these Homo sapiens genes: CUL4B, CUL4A, DDB1, CA1, XPC, DDB2, TSC2

Caption: . The process of ubiquitin-proteasome pathway and some substrates of CRL4 E3 ligases associated with cancer.
Paper: The role and mechanism of CRL4 E3 ubiquitin ligase in cancer and its potential therapy implications. Youzhou Sang, et al. Oncotarget. 2015 Dec 15;6(40):42590-42602. PMC4767455, Figure 1
Pathway figure: Role and mechanism of CRL4 E3 ubiquitin ligase in cancer and its potential therapy implications
